Key functions of the endoplasmic reticulum (ER)
ER functions are exploited by viruses to support distinct stages of their life cycle. Yu-Jie Chen, et al. Biochem Soc Trans. ;48(5):2173-2184. PMC7880721, F1

(A) The ER supports protein biosynthesis, in which luminal or membrane proteins are co-translationally translocated into the ER via the Sec61 translocon. The actions of ER-resident factors, including the oligosaccharyltransferase (OST), binding immunoglobulin protein (BiP), and protein disulfide isomerase (PDI), facilitate folding of these substrates. (B) Upon proper folding, the substrates are packaged into COPII-coated vesicles en route for transport via the classic secretory pathway. (C) However, when the substrates misfold, the ER mounts the UPR, which is an ER stress response that transiently suppresses global protein synthesis or activates the selective expression of ER-resident chaperones to assist the folding of proteins in the ER. (D) In contrast, terminally misfolded proteins are targeted to the cytosol for proteasomal degradation via the ER-associated degradation pathway (ERAD). (E) In parallel, for misfolded aggregated cargos, they are removed from the ER and directed to the lysosome for degradation via a selective autophagy pathway called ER-phagy. (F) The ER is also responsible for calcium homeostasis, as well as lipid biosynthesis. (G) The ER also establishes membrane contacts with other intracellular compartments such as the endosome and mitochondria. Functionally, these contact sites are thought to mediate lipid and ion exchange, as well as organelle biogenesis.
